Curated chemical-gene interactions, Comparative Toxicogenomics Database
Organism: Mus musculus

Effects on cell and tissue processes:
- [the compound affects stem cell population maintenance] which affects hematopoietic stem cell homeostasis, in Hematopoietic Stem Cells (PMID 32334110)
- the compound affects leukocyte homeostasis, in Blood (PMID 32334110)
- the compound affects stem cell population maintenance, in Hematopoietic Stem Cells (PMID 32334110)
- the compound affects T cell homeostasis, in Bone Marrow (PMID 32334110)

Compound: 4-nerolidylcatechol (MeSH C110583)
